Reaction: 1-haloalkane (CHEBI:18060) + water (CHEBI:15377) => hydron (CHEBI:15378) + halide anion (CHEBI:16042) + primary alcohol (CHEBI:15734)

Mechanism proposal 1 (rating 3 of 3): Asp124 (activated through an Asp-His-HOH-Asp charge relay system) initiates a nucleophilic attack on the halide substrate, forming a covalent alkyl-enzyme intermediate with the halide ion being eliminated in an Sn2 reaction. The water in the Asp-His-HOH-Asp charge relay system is activated by the histidine, and initiates the cleavage of the alkyl-enzyme intermediate. It is thought that the halide remains in the active site until the reaction is complete.
Step 1. 
References: (PMID:17084094); (PMID:10393294); (PMID:17645312); doi:10.1073/pnas.97.18.9937; doi:10.1021/bi990849w; doi:10.1002/qua.22509

Catalytic residues:
- Asp124 (Asp124 in PDB 1b6g chain A, CATH 3.40.50.1820): covalent catalysis
- Asp260 (Asp260 in PDB 1b6g chain A, CATH 3.40.50.1820): activator, electrostatic stabiliser
- His289 (His289 in PDB 1b6g chain A, CATH 3.40.50.1820): proton shuttle (general acid/base)
- Trp125 (Trp125 in PDB 1b6g chain A, CATH 3.40.50.1820): electrostatic stabiliser
- Trp175 (Trp175 in PDB 1b6g chain A, CATH 3.40.50.1820): electrostatic stabiliser

The enzyme is haloalkane dehalogenase (subfamily 1) (EC 3.8.1.5), M-CSA entry 415. Reference protein: dhlA (P22643) of Xanthobacter autotrophicus.
Catalyzes hydrolytic cleavage of carbon-halogen bonds in halogenated aliphatic compounds, leading to the formation of the corresponding primary alcohols, halide ions and protons. Has a broad substrate specificity, which includes terminally mono- and di- chlorinated and brominated alkanes (up to C4 only). The highest activity was found with 1,2-dichloroethane, 1,3-dichloropropane, and 1,2-dibromoethane.
